Organism: Klebsiella pneumoniae subsp. pneumoniae (strain ATCC 700721 / MGH 78578)

Sub-pathway: UDP from UMP (UMPK route)
Step 1 of 1: Uridylate kinase, gene pyrH (KPN78578_01830), UniProt A6T4X3, EC 2.7.4.22
  UMP + ATP = UDP + ADP [RHEA:24400]
  Regulation: Allosterically activated by GTP. Inhibited by UTP.
  Location: Cytoplasm
  Function: Catalyzes the reversible phosphorylation of UMP to UDP.
  Evidence for the pathway: by sequence model

Sub-pathway: CTP from UDP
Step 2 of 2: CTP synthase, gene pyrG (KPN78578_30640), UniProt A6TD54, EC 6.3.4.2
  UTP + L-glutamine + ATP + H2O = CTP + L-glutamate + ADP + phosphate + 2 H(+) [RHEA:26426]
  L-glutamine + H2O = L-glutamate + NH4(+) [RHEA:15889]
  UTP + NH4(+) + ATP = CTP + ADP + phosphate + 2 H(+) [RHEA:16597]
  Regulation: Allosterically activated by GTP, when glutamine is the substrate; GTP has no effect on the reaction when ammonia is the substrate. The allosteric effector GTP functions by stabilizing the protein conformation that binds the tetrahedral intermediate(s) formed during glutamine hydrolysis. Inhibited by the product CTP, via allosteric rather than competitive inhibition.
  Evidence for the pathway: by sequence model

Pathway: CTP biosynthesis via de novo pathway (pyrimidine metabolism) in Klebsiella pneumoniae subsp. pneumoniae (strain ATCC 700721 / MGH 78578).
